The co-cultured methanogen on the metabolic pathway of the anaerobic fungus
Co-cultured methanogen improved the metabolism in the hydrogenosome of anaerobic fungus as revealed by gas chromatography-mass spectrometry analysis. Yuqi Li, et al. Asian-Australas J Anim Sci. 2020 Dec;33(12):1948-1956. PMC7649409, F5

Effects of the co-cultured methanogen on the metabolic pathway of the anaerobic fungus. Metabolic pathway was drawn based on previous reports by Cheng et al [], Li et al [], and Li et al []. Red, stimulated pathways; green, inhibited pathways; black, unaffected pathways.
